Pathway figure: Biosynthetic pathways of terpenoids
Paper: Enhancing active ingredient biosynthesis in Chinese herbal medicine: biotechnological strategies and molecular mechanisms. Ziyi Guo, et al. PeerJ. 2025;13(NA). PMC11823656, F4
Candidate Homo sapiens genes, from OCR of the figure and alias matching: FDFT1, MSX2, FDPS, FES, MATK, CTSL, NLN, NBEAL2, TIMM8A, MLRL
